PDS5A (PDS5, regulator of cohesion maintenance, homolog A (S. cerevisiae))
Signalling relations curated in SPIKE. Organism: Homo sapiens.

Upstream: ATR regulates (effect not stated) PDS5A by phosphorylation. QIN [Mu 2007, PMID 17478428]
Interacts with: GSTK1 (IP) [PMID 17353931]; AKTIP (IP) [PMID 17353931]; MYC (IP) [PMID 17353931]; BCL2L11 (IP) [PMID 15855230]; STAG1 (IP) [PMID 15855230]; PDS5A (IP) [PMID 15855230]; PDS5A (IP) [PMID 15855230]; RAD21 (IP) [PMID 15855230]; STAG2 (IP) [PMID 15855230]; PTP4A3 (IP) [PMID 17353931]; BRF2 (IP) [PMID 17353931]